# HERV-K_3q27.3 provirus ancestral Pol protein (gene ERVK-11, UniProt Q9UQG0, HMDBP11887)

Organism: Homo sapiens
EC: 2.7.7.49, 3.1.26.4
Specific function: Early post-infection, the reverse transcriptase converts the viral RNA genome into double-stranded viral DNA. The RNase H domain of the reverse transcriptase performs two functions. It degrades the RNA template and specifically removes the RNA primer from the RNA/DNA hybrid. Following nuclear import, the integrase catalyzes the insertion of the linear, double-stranded viral DNA into the host cell chromosome. Endogenous Pol proteins may have kept, lost or modified their original function during evolution.

## Reactions
Deoxynucleoside triphosphate + DNA(n) = Pyrophosphate + DNA(n + 1) (experimental data)

## Associated metabolites
Pyrophosphate

## Gene Ontology
Biological process: RNA-dependent DNA replication; DNA integration; nucleic acid phosphodiester bond hydrolysis; DNA recombination
Molecular function: DNA binding; ribonuclease H activity; RNA-directed DNA polymerase activity; RNA binding; zinc ion binding; metal ion binding